The ocular sensory pathway
Turning Down the Thermostat: Modulating the Endocannabinoid System in Ocular Inflammation and Pain. James T. Toguri, et al. Front Pharmacol. 2016;7:304. PMC5024674, F2

The ocular sensory pathway. The stroma of the cornea contains a dense network of nerve fibers expressing: mechanoreceptors, polymodal receptors and cold receptors. Following damage to the corneal epithelium, inflammatory mediators are released and immune cells are recruited to the site of injury. These inflammatory mediators include: cytokines, H+, ATP, adenosine, prostaglandins, leukotrienes, bradykinin, 5-HT, platelet-activating factor, histamine and neuropeptides, all of which contribute to the alteration in nociceptive signaling by activating Transient receptor protein (TRP) channels of nociceptors, which are responsible for nociceptor signaling (; ; ; ; ). These first order neurons project to the trigeminal ganglion and synapse with second order neurons in the trigeminal subnucleus caudalis before projecting to the spinothalamic pathways and the thalamus or the periaqueductal gray (PAG). Third order neurons from the thalamus relay information to the somatosensory cortex and paralimbic region, while those from the PAG modulate trigeminal activity (; ; ; ). Activation of this pathway contributes to hyperalgesia and spontaneous pain by sensitizing corneal nociceptors. Chronic neuropathic pain results after the initial lesion has healed and occurs due to a decreased threshold of stimulation, spontaneous depolarization of nociceptors and altered excitability of voltage gated channels which modulate excitability of polymodal nociceptors. Reproduced and adapted with permission from Elsevier publishing group and . Original image from .
